OptFlux repository model iCyn731: Phenylalanine, tyrosine and tryptophan biosynthesis
Organism: an organism that the file does not name
17 reactions and 16 genes.
The model file names no subsystems; reactions are grouped by the subsystem or pathway that their identifiers have in BiGG, VMH, KEGG or MetaCyc, so a group may be only a fragment of its pathway.

- H2O + Phosphoenolpyruvate + D-Erythrose4-phosphate => H+ + Phosphate + DAHP in the cytosol. Phosphoenolpyruvate:D-erythrose-4-phosphate (EC 4.1.2.15), encoded by Cyan7425_1604.
- DAHP => H+ + Phosphate + 5-Dehydroquinate in the cytosol. 2-Dehydro-3-deoxy-D-arabino-heptonate 7-phosphate phosphate-lyase (EC 4.2.3.4), encoded by Cyan7425_3553.
- 5-Dehydroquinate <=> H2O + 3-Dehydroshikimate in the cytosol. 3-Dehydroquinate hydro-lyase (EC 4.2.1.10), encoded by Cyan7425_1474.
- NADP + Shikimate <=> H+ + NADPH + 3-Dehydroshikimate in the cytosol. Shikimate:NADP+ 5-oxidoreductase (EC 1.1.1.25), encoded by Cyan7425_2736.
- ATP + Shikimate => H+ + ADP + 3-phosphoshikimate in the cytosol. ATP:shikimate 3-phosphotransferase (EC 2.7.1.71), encoded by Cyan7425_3524.
- Phosphoenolpyruvate + 3-phosphoshikimate <=> Phosphate + 5-O--1-Carboxyvinyl-3-phosphoshikimate in the cytosol. Phosphoenolpyruvate:3-phosphoshikimate (EC 2.5.1.19), encoded by Cyan7425_1279.
- 5-O--1-Carboxyvinyl-3-phosphoshikimate => H+ + Phosphate + Chorismate in the cytosol. 5-O-(1-Carboxyvinyl)-3-phosphoshikimate phosphate-lyase (EC 4.2.3.5), encoded by Cyan7425_1361.
- NH3 + Chorismate => H2O + Pyruvate + H+ + Anthranilate in the cytosol. Chorismate pyruvate-lyase (amino-accepting) (EC 4.1.3.27), encoded by Cyan7425_1052 and Cyan7425_0206.
- PRPP + Anthranilate => PPi + N-5-phosphoribosyl-anthranilate in the cytosol. N-(5-Phospho-D-ribosyl)anthranilate:pyrophosphate (EC 2.4.2.18), encoded by Cyan7425_1052.
- N-5-phosphoribosyl-anthranilate <=> 1-(2-carboxyphenylamino)-1-deoxyribulose 5-phosphate in the cytosol. N-(5-Phospho-beta-D-ribosyl)anthranilate ketol-isomerase (EC 5.3.1.24), encoded by Cyan7425_0740.
- H+ + 1-(2-carboxyphenylamino)-1-deoxyribulose 5-phosphate => H2O + CO2 + Indoleglycerol phosphate in the cytosol. 1-(2-Carboxyphenylamino)-1-deoxy-D-ribulose-5-phosphate (EC 4.1.1.48), encoded by Cyan7425_5042.
- Indoleglycerol phosphate <=> Glyceraldehyde3-phosphate + indol in the cytosol. (1S,2R)-1-C-(indol-3-yl)glycerol 3-phosphate (EC 4.2.1.20), encoded by Cyan7425_1463 and Cyan7425_4724.
- L-Serine + indol => H2O + L-Tryptophan in the cytosol. L-Serine hydro-lyase (adding indoleglycerol-phosphate) (EC 4.2.1.20), encoded by Cyan7425_1463 and Cyan7425_4724.
- L-Glutamine + Chorismate => L-Glutamate + Pyruvate + H+ + Anthranilate in the cytosol. Chorismate pyruvate-lyase (amino-accepting) (EC 4.1.3.27), encoded by Cyan7425_1052 and Cyan7425_0206.
- Chorismate => Prephenate in the cytosol. Chorismate pyruvatemutase (EC 5.4.99.5), encoded by Cyan7425_4752.
- H+ + Prephenate => H2O + CO2 + Phenylpyruvate in the cytosol. Prephenate hydro-lyase (decarboxylating) (EC 4.2.1.51), encoded by Cyan7425_4418.
- NAD + Prephenate => NADH + CO2 + p-hydroxyphenylpyruvate in the cytosol. Prephenate:NAD+ oxidoreductase(decarboxylating) (EC 1.3.1.12), encoded by Cyan7425_3574.

Genes: Cyan7425_1463, Cyan7425_4724, Cyan7425_1052, Cyan7425_0206, Cyan7425_4418, Cyan7425_1361, Cyan7425_4752, Cyan7425_3574, Cyan7425_1604, Cyan7425_3524, Cyan7425_2736, Cyan7425_3553, Cyan7425_1474, Cyan7425_1279, Cyan7425_5042, Cyan7425_0740